Relations of Homo sapiens HTR3C in Comparative Toxicogenomics Database, through Pathway Commons
This database curates links between chemicals and genes. Its gene-to-gene pairs are inferred by rule, often only because both genes are linked to the same chemical, so the cited papers may not show a direct effect.

HTR3C is affected by CGP 52608 [PMID 28238834]; benzo[a]pyrene [PMID 27901495]; bisphenol A [PMID 34743013].
HTR3C is in a complex with RORA.